Organism: Schizosaccharomyces pombe (strain 972 / ATCC 24843) (Fission yeast)

Member: Glutamate synthase [NADH], gene glt1, UniProt Q9C102, EC 1.4.1.14
  2 L-glutamate + NAD(+) = L-glutamine + 2-oxoglutarate + NADH + H(+) [RHEA:13753] PMID:7773104
  Cofactors: [3Fe-4S] cluster, FAD, FMN
  Regulation: In the presence of 10 mM allantoin, the activity is reduced more than 25%.
  Location: Cytoplasm
  Function: Forms L-glutamate from L-glutamine and 2-oxoglutarate. Represents an alternative pathway to L-glutamate dehydrogenase for the biosynthesis of L-glutamate (PubMed:7773104). Participates with glutamine synthetase in ammonia assimilation processes (PubMed:7773104). The enzyme is specific for NADH, L-glutamine and 2-oxoglutarate (PubMed:7773104).
  Evidence for the pathway: experimental (PMID:7773104)

Pathway: nitrogen metabolism (energy metabolism) in Schizosaccharomyces pombe (strain 972 / ATCC 24843) (Fission yeast).
